Organism: Homo sapiens
Source: CellChatDB v2

Ligand -> receptor pairs (+ joins subunits):
CD48 -> CD244 (cell-cell contact; PMID 26697006)

Ligand-side genes: CD48 (CD48 antigen)
Receptor genes: CD244 (Natural killer cell receptor 2B4)

Signalling family: CD48 signalling